A KEGG ortholog group

Functional classification
- KEGG Orthology (KO) > Brite Hierarchies > Viral protein families > Viral proteins
- Viral proteins > dsDNA viruses (phages) > Escherichia phage

The ortholog described above: Demerecviridae nicking endonuclease
KEGG ortholog K27421
Symbol: ORF142, T5p149
EC: 3.1.21.-

References
- Wang J et al. Complete genome sequence of bacteriophage T5. Virology 332:45-65 (2005) PMID:15661140
- Zivanovic Y et al. Insights into bacteriophage T5 structure from analysis of its morphogenesis genes and protein components. J Virol 88:1162-74 (2014) PMID:24198424
